Summary of association of genetic alterations of the HH pathway and cancer type
Cholesterol and its derivatives in Sonic Hedgehog signaling and Cancer. Natalia A. Riobo. Curr Opin Pharmacol. ;12(6):736-741. PMC3675894, F2

Summary of association of genetic alterations of the HH pathway and cancer type. In the case of SHH and IHH is by overexpression without any reported mutations, for PTC1 and SU(FU) the defect is deficiency or loss-of-function mutations, for SMO is gain-of-function mutations and for GLI is gene amplification.

Automatic matches of the figure's words to Homo sapiens gene names (unchecked): SHH, SMO, SUFU
